MNXR192878: reaction in the MetaNetX namespace

Reaction: a holo [ClbJ non-ribosomal peptide synthase] + glycyl-5'-AMP = glycyl-[ClbJ non-ribosomal peptide synthase] + 2 H(+) + AMP
Mass and charge balanced.
Compounds:
- a holo [ClbJ non-ribosomal peptide synthase] (MNXM1134227; metacycM:ClbJ-NRPS), C14H25N3O8PS*2, charge -1, SMILES [*]N[C@@H](COP(=O)([O-])OCC(C)(C)[C@@H](O)C(=O)NCCC(=O)NCCS)C([*])=O
- glycyl-5'-AMP (MNXM18249; chebi:42626), C12H17N6O8P, charge 0, SMILES NC1=NC=NC2=C1N=CN2[C@@H]1O[C@H](COP(=O)([O-])OC(=O)C[NH3+])[C@@H](O)[C@H]1O
- glycyl-[ClbJ non-ribosomal peptide synthase] (MNXM1134413; metacycM:Gly-ClbJ-NRPS), C16H28N4O9PS*2, charge -1, SMILES [*]N[C@@H](COP(=O)([O-])OCC(C)(C)[C@@H](O)C(=O)NCCC(=O)NCCSC(=O)CN)C([*])=O
- H(+) (MNXM1; mnx:PROTON), H, charge 1, SMILES [H+]
- AMP (MNXM728294; chebi:456215), C10H12N5O7P, charge -2, SMILES NC1=NC=NC2=C1N=CN2[C@@H]1O[C@H](COP(=O)([O-])[O-])[C@@H](O)[C@H]1O

The same reaction in each source database:
- MetaCyc RXN-21117: (glycyl)adenylate + a holo [ClbJ non-ribosomal peptide synthase] => glycyl-[ClbJ non-ribosomal peptide synthase] + AMP + H+
